Automatic matches of the figure's words to Homo sapiens gene names (unchecked): TP53, TP53INP1, SNAR-E

Caption: miRNA targeting of insulin signaling occurs centrally at the beta cell and peripherally in target tissues. Several miRNAs, such as the miR-141/200c family and the DLK1-MEG3 cluster, directly regulate cellular response to stress and are active in facilitating (miR-141/200c) or disrupting (DLK1-MEG3 cluster) beta cell apoptosis in response to metabolic stress. miR-375 is important for beta cell proliferation and maintenance of beta cell mass while miR-7 regulates innsulin granule release by inhibiting the SNARE complex. Peripherally, miRNAs are capable of disrupting insulin signaling at almost every point along its axis. miR-103/107 disrupt caveolae formation, impacting insulin receptor and insulin-like growth factor receptor expression at the membrane. The let-7 miRNA family directly targets high-level insulin signaling by reducing insulin receptor (IR) and insulin receptor substrate (IRS) expression. Hnf1b, a transcription factor important for maintaining insulin signaling, is targeted by miR-802. Finally, miR-143 inhibits insulin activity by targeting effector genes downstream of AKT such as ORP8.
Paper: The microRNA interactome in metabolic homeostasis. Sean M. Hartig, et al. Trends Endocrinol Metab. ;26(12):733-745. PMC4673013, Figure 1
Pathway figure: MicroRNA interactome in metabolic homeostasis
